Organosulfur degradation: steps and enzymes across species

Class: Organosulfur degradation. Curated in 13 organisms.

Members:
- Methanethiol oxidase (EC 1.8.3.4), 11 proteins: methanethiol + O2 + H2O = hydrogen sulfide + formaldehyde + H2O2 + H(+)
- Sulfoacetaldehyde reductase (EC 1.1.1.313), 2 proteins: 2-hydroxyethane-1-sulfonate + NADP(+) = sulfoacetaldehyde + NADPH + H(+)
- Aldehyde dehydrogenase (EC 1.2.1.3), 1 protein: acetaldehyde + NAD(+) + H2O = acetate + NADH + 2 H(+)
- Hypotaurine/taurine--pyruvate aminotransferase (EC 2.6.1.77), 1 protein: hypotaurine + pyruvate = 2-sulfinoacetaldehyde + L-alanine; taurine + pyruvate = sulfoacetaldehyde + L-alanine
- Sulfoacetaldehyde reductase 2 (EC 1.1.1.313), 1 protein: 2-hydroxyethane-1-sulfonate + NADP(+) = sulfoacetaldehyde + NADPH + H(+)
